Organism: Dinoroseobacter shibae (strain DSM 16493 / NCIMB 14021 / DFL 12)

Sub-pathway: AMP from IMP
Step 1 of 2: Adenylosuccinate synthetase, gene purA (Dshi_2742), UniProt A8LIN4, EC 6.3.4.4
  IMP + L-aspartate + GTP = N(6)-(1,2-dicarboxyethyl)-AMP + GDP + phosphate + 2 H(+) [RHEA:15753]
  Cofactors: Mg(2+)
  Location: Cytoplasm
  Function: Plays an important role in the de novo pathway of purine nucleotide biosynthesis. Catalyzes the first committed step in the biosynthesis of AMP from IMP.
  Evidence for the pathway: by sequence model

Pathway: AMP biosynthesis via de novo pathway (purine metabolism) in Dinoroseobacter shibae (strain DSM 16493 / NCIMB 14021 / DFL 12).
